Relations of Homo sapiens USP17L2 in Comparative Toxicogenomics Database, through Pathway Commons

USP17L2 is affected by Lactic Acid [PMID 30851411]; N(alpha)-methyl-L-tryptophan [PMID 31054353]; benzo[a]pyrene [PMID 27901495]; butanal [PMID 26079696]; cadmium atom [PMID 24376830]; paracetamol [PMID 26690555]; rifampicin [PMID 24552687]; valproic acid [PMID 29154799].